IFIT1: pathway-derived functional interactions
Reactome functional interaction network. Organism: Homo sapiens.

IFIT1 is acted on by [catalysis, same complex, shared input] ISG15.
IFIT1 is acted on by [catalysis, shared input] ARIH1, HERC5, UBE2L6.
IFIT1 is acted on by [catalysis] USP18.
IFIT1 is acted on by [expression control] IRF4, STAT1, STAT2.